Decreased Cholesterol, Decreased sperm quantity and/or quality in the adult testis
Key event 646, AOP-Wiki

Level of organisation: Organ
Component: object sperm (CL:0000019), action decreased

Part of:
- Modulation of Adult Leydig Cell Function Subsequent to Decreased Cholesterol Synthesis or Transport in the Adult Leydig Cell (AOP 69, as adverse outcome)